EC 3.5.1.51: 4-acetamidobutyryl-CoA deacetylase (BRENDA)
Reaction: 4-Acetamidobutanoyl-CoA + H2O = acetate + 4-aminobutanoyl-CoA
Class: Hydrolases > Acting on carbon-nitrogen bonds, other than peptide bonds > In linear amides
Synonyms: aminobutyryl-CoA thiol esterase, deacetylase-thiolesterase

Protein in Pseudomonas sp.: studied in [Chsugi 1981]
Natural substrates and products in Pseudomonas sp.: 4-acetamidobutanoyl-CoA + H2O => acetate + 4-aminobutanoyl-CoA [Chsugi 1981]
Substrates and products in Pseudomonas sp.: 2-acetamidoacetyl-CoA + H2O -> acetate + aminoacetyl-CoA [Chsugi 1981]; 3-acetamidopropionyl-CoA + H2O -> acetate + 3-aminopropionyl-CoA [Chsugi 1981]; 4-acetamidobutyryl pantetheine + H2O -> acetate + 4-aminobutyrylpantetheine [Chsugi 1981]; 4-aminobutanoyl-CoA + H2O -> 4-aminobutanoate + coenzyme A [Chsugi 1981]; 4-butyramidobutyryl-CoA + H2O -> butanoate + 4-aminobutyryl-CoA [Chsugi 1981]; 4-propionamidobutyryl-CoA + H2O -> propionate + 4-aminobutyryl-CoA [Chsugi 1981]; 5-acetamidovaleryl-CoA + H2O -> acetate + aminovaleryl-CoA [Chsugi 1981]; acetoacetyl-CoA + H2O -> ? [Chsugi 1981]; acetyl-CoA + H2O -> ? (very poor substrate) [Chsugi 1981]; beta-alanyl-CoA + H2O -> beta alanine + CoA [Chsugi 1981]; butyryl-CoA + H2O -> butanoate + CoA [Chsugi 1981]; DL-3-aminobutyryl-CoA + H2O -> DL-3-aminobutyrate + CoA [Chsugi 1981]; propionyl-CoA + H2O -> ? [Chsugi 1981]; valeryl-CoA + H2O -> valerate + CoA [Chsugi 1981]
Inhibitors (-) in Pseudomonas sp.: CaCl2 (10% inhibition at 0.5 mM) [Chsugi 1981]; EDTA (26% inhibition at 62 mM) [Chsugi 1981]; ZnCl2 (30% inhibition at 0.5 mM) [Chsugi 1981]
KM in Pseudomonas sp.: 0.005 mM for 5-acetamidovaleryl CoA [Chsugi 1981]; 0.005-0.012 mM for propionyl-CoA (estimated from rates at lower and higher substrate concentration) [Chsugi 1981]; 0.007-0.02 mM for butyryl-CoA (estimated from rates at lower and higher substrate concentration) [Chsugi 1981]; 0.007-0.026 mM for valeryl-CoA (estimated from rates at lower and higher substrate concentration) [Chsugi 1981]; 0.016 mM for DL-3-aminobutyryl-CoA [Chsugi 1981]; 0.02 mM for 4-butyramidobutyryl-CoA [Chsugi 1981]; 0.048 mM for 3-acetamidopropionyl-CoA [Chsugi 1981]; 0.05 mM for 4-propionamidobutyryl-CoA [Chsugi 1981]; 0.059 mM for beta-alanyl-CoA [Chsugi 1981]; 0.077 mM for 2-acetamidoacetyl-CoA [Chsugi 1981]; 1 mM for acetoacetyl-CoA [Chsugi 1981]; 1.5 mM for 4-acetamidobutyryl-pantetheine [Chsugi 1981]
Subunits in Pseudomonas sp.: octamer (8 * 36500, SDS-PAGE) [Chsugi 1981]
Molecular weight in Pseudomonas sp.: 36500 Da (8 * 36500, SDS-PAGE) [Chsugi 1981]; 275000 Da [Chsugi 1981]
pH optimum in Pseudomonas sp.: 8.7 [Chsugi 1981]
pH range in Pseudomonas sp.: 7.6-8.3 [Chsugi 1981]
Temperature optimum in Pseudomonas sp.: 50 °C [Chsugi 1981]
Storage in Pseudomonas sp.: -20°C, 10 mM potassium phosphate, pH 7, 40 mM KCl or -75°C, 2 years, 50% loss of activity [Chsugi 1981]
Purification in Pseudomonas sp.: over 50fold [Chsugi 1981]

References:
[Chsugi 1981] Chsugi, M.; Kahn, J.; Hensley, C.; Chew, S.; Barker, H.A. Metabolism of L-beta-lysine by a Pseudomonas. Purification and properties of a deacetylase-thiolesterase utilizing 4-acetamidobutyryl CoA and related compounds (1981), J. Biol. Chem., 256, 7642-7651.